S-Nitroso-N-Acetylpenicillamine
Ovis aries, Comparative Toxicogenomics Database, MeSH D026423

Interactions in context:
- [S-Nitroso-N-Acetylpenicillamine results in increased abundance of Nitric Oxide] inhibits the reaction [Lipopolysaccharides results in increased activity of CASP3 protein] (PMID 9755104)

Effects on cell and tissue processes:
- [S-Nitroso-N-Acetylpenicillamine results in increased abundance of Nitric Oxide] inhibits the reaction [Lipopolysaccharides results in increased apoptotic process], in Pulmonary Artery, Endothelial Cells, Cells, Cultured (PMID 9755104)
